Organism: Bos taurus

Pathways
Cardiolipin Biosynthesis CL(18:2(9Z,12Z)/16:0/18:2(9Z,12Z)/22:5(7Z,10Z,13Z,16Z,19Z)) (SMP0079472); Cardiolipin Biosynthesis CL(18:2(9Z,12Z)/16:0/18:2(9Z,12Z)/22:6(4Z,7Z,10Z,13Z,16Z,19Z)) (SMP0079473); Cardiolipin Biosynthesis CL(18:2(9Z,12Z)/16:0/20:4(5Z,8Z,11Z,14Z)/16:0) (SMP0079474); Cardiolipin Biosynthesis CL(18:2(9Z,12Z)/16:0/20:4(5Z,8Z,11Z,14Z)/18:2(9Z,12Z)) (SMP0079475); Cardiolipin Biosynthesis CL(18:2(9Z,12Z)/16:0/20:4(5Z,8Z,11Z,14Z)/20:4(5Z,8Z,11Z,14Z)) (SMP0079476); Cardiolipin Biosynthesis CL(18:2(9Z,12Z)/16:0/22:5(4Z,7Z,10Z,13Z,16Z)/16:0) (SMP0079477); Cardiolipin Biosynthesis CL(18:2(9Z,12Z)/16:0/22:5(4Z,7Z,10Z,13Z,16Z)/18:2(9Z,12Z)) (SMP0079478); Cardiolipin Biosynthesis CL(18:2(9Z,12Z)/16:0/22:5(4Z,7Z,10Z,13Z,16Z)/22:5(4Z,7Z,10Z,13Z,16Z)) (SMP0079479); Cardiolipin Biosynthesis CL(18:2(9Z,12Z)/16:0/22:5(4Z,7Z,10Z,13Z,16Z)/22:5(7Z,10Z,13Z,16Z,19Z)) (SMP0079480); Cardiolipin Biosynthesis CL(18:2(9Z,12Z)/16:0/22:5(7Z,10Z,13Z,16Z,19Z)/16:0) (SMP0079481); Cardiolipin Biosynthesis CL(18:2(9Z,12Z)/16:0/22:5(7Z,10Z,13Z,16Z,19Z)/18:2(9Z,12Z)) (SMP0079482); Cardiolipin Biosynthesis CL(18:2(9Z,12Z)/16:0/22:5(7Z,10Z,13Z,16Z,19Z)/22:5(4Z,7Z,10Z,13Z,16Z)) (SMP0079483); Cardiolipin Biosynthesis CL(18:2(9Z,12Z)/16:0/22:5(7Z,10Z,13Z,16Z,19Z)/22:5(7Z,10Z,13Z,16Z,19Z)) (SMP0079484); Cardiolipin Biosynthesis CL(18:2(9Z,12Z)/16:0/22:6(4Z,7Z,10Z,13Z,16Z,19Z)/16:0) (SMP0079485); Cardiolipin Biosynthesis CL(18:2(9Z,12Z)/16:0/22:6(4Z,7Z,10Z,13Z,16Z,19Z)/18:2(9Z,12Z)) (SMP0079486); Cardiolipin Biosynthesis CL(18:2(9Z,12Z)/16:0/22:6(4Z,7Z,10Z,13Z,16Z,19Z)/22:6(4Z,7Z,10Z,13Z,16Z,19Z)) (SMP0079487); Cardiolipin Biosynthesis CL(18:2(9Z,12Z)/16:1(9Z)/18:2(9Z,12Z)/16:1(9Z)) (SMP0079488); Cardiolipin Biosynthesis CL(18:2(9Z,12Z)/16:1(9Z)/18:2(9Z,12Z)/18:1(11Z)) (SMP0079489); Cardiolipin Biosynthesis CL(18:2(9Z,12Z)/16:1(9Z)/18:2(9Z,12Z)/18:1(9Z)) (SMP0079490); Cardiolipin Biosynthesis CL(18:2(9Z,12Z)/16:1(9Z)/18:2(9Z,12Z)/18:2(9Z,12Z)) (SMP0079491); Cardiolipin Biosynthesis CL(18:2(9Z,12Z)/16:1(9Z)/18:2(9Z,12Z)/20:4(5Z,8Z,11Z,14Z)) (SMP0079492); Cardiolipin Biosynthesis CL(18:2(9Z,12Z)/16:1(9Z)/18:2(9Z,12Z)/22:5(4Z,7Z,10Z,13Z,16Z)) (SMP0079493); Cardiolipin Biosynthesis CL(18:2(9Z,12Z)/16:1(9Z)/18:2(9Z,12Z)/22:5(7Z,10Z,13Z,16Z,19Z)) (SMP0079494); Cardiolipin Biosynthesis CL(18:2(9Z,12Z)/16:1(9Z)/18:2(9Z,12Z)/22:6(4Z,7Z,10Z,13Z,16Z,19Z)) (SMP0079495); Cardiolipin Biosynthesis CL(18:2(9Z,12Z)/16:1(9Z)/20:4(5Z,8Z,11Z,14Z)/16:1(9Z)) (SMP0079496); Cardiolipin Biosynthesis CL(18:2(9Z,12Z)/16:1(9Z)/20:4(5Z,8Z,11Z,14Z)/18:2(9Z,12Z)) (SMP0079497); Cardiolipin Biosynthesis CL(18:2(9Z,12Z)/16:1(9Z)/20:4(5Z,8Z,11Z,14Z)/20:4(5Z,8Z,11Z,14Z)) (SMP0079498); Cardiolipin Biosynthesis CL(18:2(9Z,12Z)/16:1(9Z)/22:5(4Z,7Z,10Z,13Z,16Z)/16:1(9Z)) (SMP0079499); Cardiolipin Biosynthesis CL(18:2(9Z,12Z)/16:1(9Z)/22:5(4Z,7Z,10Z,13Z,16Z)/18:2(9Z,12Z)) (SMP0079500); Cardiolipin Biosynthesis CL(18:2(9Z,12Z)/16:1(9Z)/22:5(4Z,7Z,10Z,13Z,16Z)/22:5(4Z,7Z,10Z,13Z,16Z)) (SMP0079501); Cardiolipin Biosynthesis CL(18:2(9Z,12Z)/16:1(9Z)/22:5(4Z,7Z,10Z,13Z,16Z)/22:5(7Z,10Z,13Z,16Z,19Z)) (SMP0079502); Cardiolipin Biosynthesis CL(18:2(9Z,12Z)/16:1(9Z)/22:5(7Z,10Z,13Z,16Z,19Z)/16:1(9Z)) (SMP0079503); Cardiolipin Biosynthesis CL(18:2(9Z,12Z)/16:1(9Z)/22:5(7Z,10Z,13Z,16Z,19Z)/18:2(9Z,12Z)) (SMP0079504); Cardiolipin Biosynthesis CL(18:2(9Z,12Z)/16:1(9Z)/22:5(7Z,10Z,13Z,16Z,19Z)/22:5(4Z,7Z,10Z,13Z,16Z)) (SMP0079505); Cardiolipin Biosynthesis CL(18:2(9Z,12Z)/16:1(9Z)/22:5(7Z,10Z,13Z,16Z,19Z)/22:5(7Z,10Z,13Z,16Z,19Z)) (SMP0079506); Cardiolipin Biosynthesis CL(18:2(9Z,12Z)/16:1(9Z)/22:6(4Z,7Z,10Z,13Z,16Z,19Z)/16:1(9Z)) (SMP0079507); Cardiolipin Biosynthesis CL(18:2(9Z,12Z)/16:1(9Z)/22:6(4Z,7Z,10Z,13Z,16Z,19Z)/18:2(9Z,12Z)) (SMP0079508); Cardiolipin Biosynthesis CL(18:2(9Z,12Z)/16:1(9Z)/22:6(4Z,7Z,10Z,13Z,16Z,19Z)/22:6(4Z,7Z,10Z,13Z,16Z,19Z)) (SMP0079509); Cardiolipin Biosynthesis CL(18:2(9Z,12Z)/18:0/18:2(9Z,12Z)/16:1(9Z)) (SMP0079510); Cardiolipin Biosynthesis CL(18:2(9Z,12Z)/18:0/18:2(9Z,12Z)/18:0) (SMP0079511); Cardiolipin Biosynthesis CL(18:2(9Z,12Z)/18:0/18:2(9Z,12Z)/18:1(11Z)) (SMP0079512); Cardiolipin Biosynthesis CL(18:2(9Z,12Z)/18:0/18:2(9Z,12Z)/18:1(9Z)) (SMP0079513); Cardiolipin Biosynthesis CL(18:2(9Z,12Z)/18:0/18:2(9Z,12Z)/18:2(9Z,12Z)) (SMP0079514); Cardiolipin Biosynthesis CL(18:2(9Z,12Z)/18:0/18:2(9Z,12Z)/20:4(5Z,8Z,11Z,14Z)) (SMP0079515); Cardiolipin Biosynthesis CL(18:2(9Z,12Z)/18:0/18:2(9Z,12Z)/22:5(4Z,7Z,10Z,13Z,16Z)) (SMP0079516); Cardiolipin Biosynthesis CL(18:2(9Z,12Z)/18:0/18:2(9Z,12Z)/22:5(7Z,10Z,13Z,16Z,19Z)) (SMP0079517); Cardiolipin Biosynthesis CL(18:2(9Z,12Z)/18:0/18:2(9Z,12Z)/22:6(4Z,7Z,10Z,13Z,16Z,19Z)) (SMP0079518); Cardiolipin Biosynthesis CL(18:2(9Z,12Z)/18:0/20:4(5Z,8Z,11Z,14Z)/18:0) (SMP0079519); Cardiolipin Biosynthesis CL(18:2(9Z,12Z)/18:0/20:4(5Z,8Z,11Z,14Z)/18:2(9Z,12Z)) (SMP0079520); Cardiolipin Biosynthesis CL(18:2(9Z,12Z)/18:0/20:4(5Z,8Z,11Z,14Z)/20:4(5Z,8Z,11Z,14Z)) (SMP0079521); Cardiolipin Biosynthesis CL(18:2(9Z,12Z)/18:0/22:5(4Z,7Z,10Z,13Z,16Z)/18:0) (SMP0079522); Cardiolipin Biosynthesis CL(18:2(9Z,12Z)/18:0/22:5(4Z,7Z,10Z,13Z,16Z)/18:2(9Z,12Z)) (SMP0079523); Cardiolipin Biosynthesis CL(18:2(9Z,12Z)/18:0/22:5(4Z,7Z,10Z,13Z,16Z)/22:5(4Z,7Z,10Z,13Z,16Z)) (SMP0079524); Cardiolipin Biosynthesis CL(18:2(9Z,12Z)/18:0/22:5(4Z,7Z,10Z,13Z,16Z)/22:5(7Z,10Z,13Z,16Z,19Z)) (SMP0079525); Cardiolipin Biosynthesis CL(18:2(9Z,12Z)/18:0/22:5(7Z,10Z,13Z,16Z,19Z)/18:0) (SMP0079526); Cardiolipin Biosynthesis CL(18:2(9Z,12Z)/18:0/22:5(7Z,10Z,13Z,16Z,19Z)/18:2(9Z,12Z)) (SMP0079527); Cardiolipin Biosynthesis CL(18:2(9Z,12Z)/18:0/22:5(7Z,10Z,13Z,16Z,19Z)/22:5(4Z,7Z,10Z,13Z,16Z)) (SMP0079528); Cardiolipin Biosynthesis CL(18:2(9Z,12Z)/18:0/22:5(7Z,10Z,13Z,16Z,19Z)/22:5(7Z,10Z,13Z,16Z,19Z)) (SMP0079529); Cardiolipin Biosynthesis CL(18:2(9Z,12Z)/18:0/22:6(4Z,7Z,10Z,13Z,16Z,19Z)/18:0) (SMP0079530); Cardiolipin Biosynthesis CL(18:2(9Z,12Z)/18:0/22:6(4Z,7Z,10Z,13Z,16Z,19Z)/18:2(9Z,12Z)) (SMP0079531); Cardiolipin Biosynthesis CL(18:2(9Z,12Z)/18:0/22:6(4Z,7Z,10Z,13Z,16Z,19Z)/22:6(4Z,7Z,10Z,13Z,16Z,19Z)) (SMP0079532); Cardiolipin Biosynthesis CL(18:2(9Z,12Z)/18:1(11Z)/18:1(11Z)/16:0) (SMP0079533); Cardiolipin Biosynthesis CL(18:2(9Z,12Z)/18:1(11Z)/18:1(11Z)/16:1(9Z)) (SMP0079534); Cardiolipin Biosynthesis CL(18:2(9Z,12Z)/18:1(11Z)/18:1(9Z)/16:0) (SMP0079535); Cardiolipin Biosynthesis CL(18:2(9Z,12Z)/18:1(11Z)/18:1(9Z)/16:1(9Z)) (SMP0079536); Cardiolipin Biosynthesis CL(18:2(9Z,12Z)/18:1(11Z)/18:2(9Z,12Z)/18:1(11Z)) (SMP0079537); Cardiolipin Biosynthesis CL(18:2(9Z,12Z)/18:1(11Z)/18:2(9Z,12Z)/18:1(9Z)) (SMP0079538); Cardiolipin Biosynthesis CL(18:2(9Z,12Z)/18:1(11Z)/18:2(9Z,12Z)/18:2(9Z,12Z)) (SMP0079539); Cardiolipin Biosynthesis CL(18:2(9Z,12Z)/18:1(11Z)/18:2(9Z,12Z)/20:4(5Z,8Z,11Z,14Z)) (SMP0079540); Cardiolipin Biosynthesis CL(18:2(9Z,12Z)/18:1(11Z)/18:2(9Z,12Z)/22:5(4Z,7Z,10Z,13Z,16Z)) (SMP0079541); Cardiolipin Biosynthesis CL(18:2(9Z,12Z)/18:1(11Z)/18:2(9Z,12Z)/22:5(7Z,10Z,13Z,16Z,19Z)) (SMP0079542); Cardiolipin Biosynthesis CL(18:2(9Z,12Z)/18:1(11Z)/18:2(9Z,12Z)/22:6(4Z,7Z,10Z,13Z,16Z,19Z)) (SMP0079543); Cardiolipin Biosynthesis CL(18:2(9Z,12Z)/18:1(11Z)/20:4(5Z,8Z,11Z,14Z)/18:1(11Z)) (SMP0079544); Cardiolipin Biosynthesis CL(18:2(9Z,12Z)/18:1(11Z)/20:4(5Z,8Z,11Z,14Z)/18:1(9Z)) (SMP0079545); Cardiolipin Biosynthesis CL(18:2(9Z,12Z)/18:1(11Z)/20:4(5Z,8Z,11Z,14Z)/18:2(9Z,12Z)) (SMP0079546); Cardiolipin Biosynthesis CL(18:2(9Z,12Z)/18:1(11Z)/20:4(5Z,8Z,11Z,14Z)/20:4(5Z,8Z,11Z,14Z)) (SMP0079547); Cardiolipin Biosynthesis CL(18:2(9Z,12Z)/18:1(11Z)/22:5(4Z,7Z,10Z,13Z,16Z)/18:1(11Z)) (SMP0079548); Cardiolipin Biosynthesis CL(18:2(9Z,12Z)/18:1(11Z)/22:5(4Z,7Z,10Z,13Z,16Z)/18:1(9Z)) (SMP0079549); Cardiolipin Biosynthesis CL(18:2(9Z,12Z)/18:1(11Z)/22:5(4Z,7Z,10Z,13Z,16Z)/18:2(9Z,12Z)) (SMP0079550); Cardiolipin Biosynthesis CL(18:2(9Z,12Z)/18:1(11Z)/22:5(4Z,7Z,10Z,13Z,16Z)/22:5(4Z,7Z,10Z,13Z,16Z)) (SMP0079551); Cardiolipin Biosynthesis CL(18:2(9Z,12Z)/18:1(11Z)/22:5(4Z,7Z,10Z,13Z,16Z)/22:5(7Z,10Z,13Z,16Z,19Z)) (SMP0079552); Cardiolipin Biosynthesis CL(18:2(9Z,12Z)/18:1(11Z)/22:5(7Z,10Z,13Z,16Z,19Z)/18:1(11Z)) (SMP0079553); Cardiolipin Biosynthesis CL(18:2(9Z,12Z)/18:1(11Z)/22:5(7Z,10Z,13Z,16Z,19Z)/18:1(9Z)) (SMP0079554); Cardiolipin Biosynthesis CL(18:2(9Z,12Z)/18:1(11Z)/22:5(7Z,10Z,13Z,16Z,19Z)/18:2(9Z,12Z)) (SMP0079555); Cardiolipin Biosynthesis CL(18:2(9Z,12Z)/18:1(11Z)/22:5(7Z,10Z,13Z,16Z,19Z)/22:5(4Z,7Z,10Z,13Z,16Z)) (SMP0079556); Cardiolipin Biosynthesis CL(18:2(9Z,12Z)/18:1(11Z)/22:5(7Z,10Z,13Z,16Z,19Z)/22:5(7Z,10Z,13Z,16Z,19Z)) (SMP0079557); Cardiolipin Biosynthesis CL(18:2(9Z,12Z)/18:1(11Z)/22:6(4Z,7Z,10Z,13Z,16Z,19Z)/18:1(11Z)) (SMP0079558); Cardiolipin Biosynthesis CL(18:2(9Z,12Z)/18:1(11Z)/22:6(4Z,7Z,10Z,13Z,16Z,19Z)/18:1(9Z)) (SMP0079559); Cardiolipin Biosynthesis CL(18:2(9Z,12Z)/18:1(11Z)/22:6(4Z,7Z,10Z,13Z,16Z,19Z)/18:2(9Z,12Z)) (SMP0079560); Cardiolipin Biosynthesis CL(18:2(9Z,12Z)/18:1(11Z)/22:6(4Z,7Z,10Z,13Z,16Z,19Z)/22:6(4Z,7Z,10Z,13Z,16Z,19Z)) (SMP0079561); Cardiolipin Biosynthesis CL(18:2(9Z,12Z)/18:1(9Z)/18:1(11Z)/16:0) (SMP0079562); Cardiolipin Biosynthesis CL(18:2(9Z,12Z)/18:1(9Z)/18:1(11Z)/16:1(9Z)) (SMP0079563); Cardiolipin Biosynthesis CL(18:2(9Z,12Z)/18:1(9Z)/18:1(9Z)/16:0) (SMP0079564); Cardiolipin Biosynthesis CL(18:2(9Z,12Z)/18:1(9Z)/18:1(9Z)/16:1(9Z)) (SMP0079565); Cardiolipin Biosynthesis CL(18:2(9Z,12Z)/18:1(9Z)/18:2(9Z,12Z)/18:1(9Z)) (SMP0079566); Cardiolipin Biosynthesis CL(18:2(9Z,12Z)/18:1(9Z)/18:2(9Z,12Z)/18:2(9Z,12Z)) (SMP0079567); Cardiolipin Biosynthesis CL(18:2(9Z,12Z)/18:1(9Z)/18:2(9Z,12Z)/20:4(5Z,8Z,11Z,14Z)) (SMP0079568); Cardiolipin Biosynthesis CL(18:2(9Z,12Z)/18:1(9Z)/18:2(9Z,12Z)/22:5(4Z,7Z,10Z,13Z,16Z)) (SMP0079569); Cardiolipin Biosynthesis CL(18:2(9Z,12Z)/18:1(9Z)/18:2(9Z,12Z)/22:5(7Z,10Z,13Z,16Z,19Z)) (SMP0079570); Cardiolipin Biosynthesis CL(18:2(9Z,12Z)/18:1(9Z)/18:2(9Z,12Z)/22:6(4Z,7Z,10Z,13Z,16Z,19Z)) (SMP0079571); Cardiolipin Biosynthesis CL(18:2(9Z,12Z)/18:1(9Z)/20:4(5Z,8Z,11Z,14Z)/18:1(11Z)) (SMP0079572); Cardiolipin Biosynthesis CL(18:2(9Z,12Z)/18:1(9Z)/20:4(5Z,8Z,11Z,14Z)/18:1(9Z)) (SMP0079573); Cardiolipin Biosynthesis CL(18:2(9Z,12Z)/18:1(9Z)/20:4(5Z,8Z,11Z,14Z)/18:2(9Z,12Z)) (SMP0079574); Cardiolipin Biosynthesis CL(18:2(9Z,12Z)/18:1(9Z)/20:4(5Z,8Z,11Z,14Z)/20:4(5Z,8Z,11Z,14Z)) (SMP0079575); Cardiolipin Biosynthesis CL(18:2(9Z,12Z)/18:1(9Z)/22:5(4Z,7Z,10Z,13Z,16Z)/18:1(11Z)) (SMP0079576); Cardiolipin Biosynthesis CL(18:2(9Z,12Z)/18:1(9Z)/22:5(4Z,7Z,10Z,13Z,16Z)/18:1(9Z)) (SMP0079577); Cardiolipin Biosynthesis CL(18:2(9Z,12Z)/18:1(9Z)/22:5(4Z,7Z,10Z,13Z,16Z)/18:2(9Z,12Z)) (SMP0079578); Cardiolipin Biosynthesis CL(18:2(9Z,12Z)/18:1(9Z)/22:5(4Z,7Z,10Z,13Z,16Z)/22:5(4Z,7Z,10Z,13Z,16Z)) (SMP0079579); Cardiolipin Biosynthesis CL(18:2(9Z,12Z)/18:1(9Z)/22:5(4Z,7Z,10Z,13Z,16Z)/22:5(7Z,10Z,13Z,16Z,19Z)) (SMP0079580); Cardiolipin Biosynthesis CL(18:2(9Z,12Z)/18:1(9Z)/22:5(7Z,10Z,13Z,16Z,19Z)/18:1(11Z)) (SMP0079581); Cardiolipin Biosynthesis CL(18:2(9Z,12Z)/18:1(9Z)/22:5(7Z,10Z,13Z,16Z,19Z)/18:1(9Z)) (SMP0079582); Cardiolipin Biosynthesis CL(18:2(9Z,12Z)/18:1(9Z)/22:5(7Z,10Z,13Z,16Z,19Z)/18:2(9Z,12Z)) (SMP0079583); Cardiolipin Biosynthesis CL(18:2(9Z,12Z)/18:1(9Z)/22:5(7Z,10Z,13Z,16Z,19Z)/22:5(4Z,7Z,10Z,13Z,16Z)) (SMP0079584); Cardiolipin Biosynthesis CL(18:2(9Z,12Z)/18:1(9Z)/22:5(7Z,10Z,13Z,16Z,19Z)/22:5(7Z,10Z,13Z,16Z,19Z)) (SMP0079585); Cardiolipin Biosynthesis CL(18:2(9Z,12Z)/18:1(9Z)/22:6(4Z,7Z,10Z,13Z,16Z,19Z)/18:1(11Z)) (SMP0079586); Cardiolipin Biosynthesis CL(18:2(9Z,12Z)/18:1(9Z)/22:6(4Z,7Z,10Z,13Z,16Z,19Z)/18:1(9Z)) (SMP0079587); Cardiolipin Biosynthesis CL(18:2(9Z,12Z)/18:1(9Z)/22:6(4Z,7Z,10Z,13Z,16Z,19Z)/18:2(9Z,12Z)) (SMP0079588); Cardiolipin Biosynthesis CL(18:2(9Z,12Z)/18:1(9Z)/22:6(4Z,7Z,10Z,13Z,16Z,19Z)/22:6(4Z,7Z,10Z,13Z,16Z,19Z)) (SMP0079589); Cardiolipin Biosynthesis CL(18:2(9Z,12Z)/18:2(9Z,12Z)/18:1(11Z)/16:0) (SMP0079590); Cardiolipin Biosynthesis CL(18:2(9Z,12Z)/18:2(9Z,12Z)/18:1(11Z)/16:1(9Z)) (SMP0079591); Cardiolipin Biosynthesis CL(18:2(9Z,12Z)/18:2(9Z,12Z)/18:1(11Z)/18:1(11Z)) (SMP0079592); Cardiolipin Biosynthesis CL(18:2(9Z,12Z)/18:2(9Z,12Z)/18:1(11Z)/18:1(9Z)) (SMP0079593); Cardiolipin Biosynthesis CL(18:2(9Z,12Z)/18:2(9Z,12Z)/18:1(9Z)/16:0) (SMP0079594); Cardiolipin Biosynthesis CL(18:2(9Z,12Z)/18:2(9Z,12Z)/18:1(9Z)/16:1(9Z)) (SMP0079595); Cardiolipin Biosynthesis CL(18:2(9Z,12Z)/18:2(9Z,12Z)/18:1(9Z)/18:1(11Z)) (SMP0079596); Cardiolipin Biosynthesis CL(18:2(9Z,12Z)/18:2(9Z,12Z)/18:1(9Z)/18:1(9Z)) (SMP0079597); Cardiolipin Biosynthesis CL(18:2(9Z,12Z)/18:2(9Z,12Z)/18:2(9Z,12Z)/16:0) (SMP0079598); Cardiolipin Biosynthesis CL(18:2(9Z,12Z)/18:2(9Z,12Z)/18:2(9Z,12Z)/16:1(9Z)) (SMP0079599); Cardiolipin Biosynthesis CL(18:2(9Z,12Z)/18:2(9Z,12Z)/18:2(9Z,12Z)/18:1(11Z)) (SMP0079600); Cardiolipin Biosynthesis CL(18:2(9Z,12Z)/18:2(9Z,12Z)/18:2(9Z,12Z)/18:1(9Z)) (SMP0079601); Cardiolipin Biosynthesis CL(18:2(9Z,12Z)/18:2(9Z,12Z)/18:2(9Z,12Z)/18:2(9Z,12Z)) (SMP0079602); Cardiolipin Biosynthesis CL(18:2(9Z,12Z)/18:2(9Z,12Z)/18:2(9Z,12Z)/18:3(6Z,9Z,12Z)) (SMP0079603); Cardiolipin Biosynthesis CL(18:2(9Z,12Z)/18:2(9Z,12Z)/18:2(9Z,12Z)/18:3(9Z,12Z,15Z)) (SMP0079604); Cardiolipin Biosynthesis CL(18:2(9Z,12Z)/18:2(9Z,12Z)/18:2(9Z,12Z)/20:4(5Z,8Z,11Z,14Z)) (SMP0079605); Cardiolipin Biosynthesis CL(18:2(9Z,12Z)/18:2(9Z,12Z)/18:2(9Z,12Z)/22:5(4Z,7Z,10Z,13Z,16Z)) (SMP0079606); Cardiolipin Biosynthesis CL(18:2(9Z,12Z)/18:2(9Z,12Z)/18:2(9Z,12Z)/22:5(7Z,10Z,13Z,16Z,19Z)) (SMP0079607); Cardiolipin Biosynthesis CL(18:2(9Z,12Z)/18:2(9Z,12Z)/18:2(9Z,12Z)/22:6(4Z,7Z,10Z,13Z,16Z,19Z)) (SMP0079608); Cardiolipin Biosynthesis CL(18:2(9Z,12Z)/18:2(9Z,12Z)/20:4(5Z,8Z,11Z,14Z)/16:0) (SMP0079609); Cardiolipin Biosynthesis CL(18:2(9Z,12Z)/18:2(9Z,12Z)/20:4(5Z,8Z,11Z,14Z)/16:1(9Z)) (SMP0079610); Cardiolipin Biosynthesis CL(18:2(9Z,12Z)/18:2(9Z,12Z)/20:4(5Z,8Z,11Z,14Z)/18:0) (SMP0079611); Cardiolipin Biosynthesis CL(18:2(9Z,12Z)/18:2(9Z,12Z)/20:4(5Z,8Z,11Z,14Z)/18:1(11Z)) (SMP0079612); Cardiolipin Biosynthesis CL(18:2(9Z,12Z)/18:2(9Z,12Z)/20:4(5Z,8Z,11Z,14Z)/18:1(9Z)) (SMP0079613); Cardiolipin Biosynthesis CL(18:2(9Z,12Z)/18:2(9Z,12Z)/20:4(5Z,8Z,11Z,14Z)/18:2(9Z,12Z)) (SMP0079614); Cardiolipin Biosynthesis CL(18:2(9Z,12Z)/18:2(9Z,12Z)/20:4(5Z,8Z,11Z,14Z)/20:4(5Z,8Z,11Z,14Z)) (SMP0079615); Cardiolipin Biosynthesis CL(18:2(9Z,12Z)/18:2(9Z,12Z)/20:4(5Z,8Z,11Z,14Z)/22:5(4Z,7Z,10Z,13Z,16Z)) (SMP0079616); Cardiolipin Biosynthesis CL(18:2(9Z,12Z)/18:2(9Z,12Z)/20:4(5Z,8Z,11Z,14Z)/22:5(7Z,10Z,13Z,16Z,19Z)) (SMP0079617); Cardiolipin Biosynthesis CL(18:2(9Z,12Z)/18:2(9Z,12Z)/20:4(5Z,8Z,11Z,14Z)/22:6(4Z,7Z,10Z,13Z,16Z,19Z)) (SMP0079618); Cardiolipin Biosynthesis CL(18:2(9Z,12Z)/18:2(9Z,12Z)/20:4(8Z,11Z,14Z,17Z)/22:6(4Z,7Z,10Z,13Z,16Z,19Z)) (SMP0079619); Cardiolipin Biosynthesis CL(18:2(9Z,12Z)/18:2(9Z,12Z)/22:5(4Z,7Z,10Z,13Z,16Z)/16:0) (SMP0079620); Cardiolipin Biosynthesis CL(18:2(9Z,12Z)/18:2(9Z,12Z)/22:5(4Z,7Z,10Z,13Z,16Z)/16:1(9Z)) (SMP0079621); Cardiolipin Biosynthesis CL(18:2(9Z,12Z)/18:2(9Z,12Z)/22:5(4Z,7Z,10Z,13Z,16Z)/18:0) (SMP0079622); Cardiolipin Biosynthesis CL(18:2(9Z,12Z)/18:2(9Z,12Z)/22:5(4Z,7Z,10Z,13Z,16Z)/18:1(11Z)) (SMP0079623); Cardiolipin Biosynthesis CL(18:2(9Z,12Z)/18:2(9Z,12Z)/22:5(4Z,7Z,10Z,13Z,16Z)/18:1(9Z)) (SMP0079624); Cardiolipin Biosynthesis CL(18:2(9Z,12Z)/18:2(9Z,12Z)/22:5(4Z,7Z,10Z,13Z,16Z)/18:2(9Z,12Z)) (SMP0079625); Cardiolipin Biosynthesis CL(18:2(9Z,12Z)/18:2(9Z,12Z)/22:5(4Z,7Z,10Z,13Z,16Z)/20:4(5Z,8Z,11Z,14Z)) (SMP0079626); Cardiolipin Biosynthesis CL(18:2(9Z,12Z)/18:2(9Z,12Z)/22:5(4Z,7Z,10Z,13Z,16Z)/22:5(4Z,7Z,10Z,13Z,16Z)) (SMP0079627); Cardiolipin Biosynthesis CL(18:2(9Z,12Z)/18:2(9Z,12Z)/22:5(4Z,7Z,10Z,13Z,16Z)/22:5(7Z,10Z,13Z,16Z,19Z)) (SMP0079628); Cardiolipin Biosynthesis CL(18:2(9Z,12Z)/18:2(9Z,12Z)/22:5(4Z,7Z,10Z,13Z,16Z)/22:6(4Z,7Z,10Z,13Z,16Z,19Z)) (SMP0079629); Cardiolipin Biosynthesis CL(18:2(9Z,12Z)/18:2(9Z,12Z)/22:5(7Z,10Z,13Z,16Z,19Z)/16:0) (SMP0079630); Cardiolipin Biosynthesis CL(18:2(9Z,12Z)/18:2(9Z,12Z)/22:5(7Z,10Z,13Z,16Z,19Z)/16:1(9Z)) (SMP0079631); Cardiolipin Biosynthesis CL(18:2(9Z,12Z)/18:2(9Z,12Z)/22:5(7Z,10Z,13Z,16Z,19Z)/18:0) (SMP0079632); Cardiolipin Biosynthesis CL(18:2(9Z,12Z)/18:2(9Z,12Z)/22:5(7Z,10Z,13Z,16Z,19Z)/18:1(11Z)) (SMP0079633); Cardiolipin Biosynthesis CL(18:2(9Z,12Z)/18:2(9Z,12Z)/22:5(7Z,10Z,13Z,16Z,19Z)/18:1(9Z)) (SMP0079634); Cardiolipin Biosynthesis CL(18:2(9Z,12Z)/18:2(9Z,12Z)/22:5(7Z,10Z,13Z,16Z,19Z)/18:2(9Z,12Z)) (SMP0079635); Cardiolipin Biosynthesis CL(18:2(9Z,12Z)/18:2(9Z,12Z)/22:5(7Z,10Z,13Z,16Z,19Z)/20:4(5Z,8Z,11Z,14Z)) (SMP0079636); Cardiolipin Biosynthesis CL(18:2(9Z,12Z)/18:2(9Z,12Z)/22:5(7Z,10Z,13Z,16Z,19Z)/22:5(4Z,7Z,10Z,13Z,16Z)) (SMP0079637); Cardiolipin Biosynthesis CL(18:2(9Z,12Z)/18:2(9Z,12Z)/22:5(7Z,10Z,13Z,16Z,19Z)/22:5(7Z,10Z,13Z,16Z,19Z)) (SMP0079638); Cardiolipin Biosynthesis CL(18:2(9Z,12Z)/18:2(9Z,12Z)/22:5(7Z,10Z,13Z,16Z,19Z)/22:6(4Z,7Z,10Z,13Z,16Z,19Z)) (SMP0079639); Cardiolipin Biosynthesis CL(18:2(9Z,12Z)/18:2(9Z,12Z)/22:6(4Z,7Z,10Z,13Z,16Z,19Z)/16:0) (SMP0079640); Cardiolipin Biosynthesis CL(18:2(9Z,12Z)/18:2(9Z,12Z)/22:6(4Z,7Z,10Z,13Z,16Z,19Z)/16:1(9Z)) (SMP0079641); Cardiolipin Biosynthesis CL(18:2(9Z,12Z)/18:2(9Z,12Z)/22:6(4Z,7Z,10Z,13Z,16Z,19Z)/18:0) (SMP0079642); Cardiolipin Biosynthesis CL(18:2(9Z,12Z)/18:2(9Z,12Z)/22:6(4Z,7Z,10Z,13Z,16Z,19Z)/18:1(11Z)) (SMP0079643); Cardiolipin Biosynthesis CL(18:2(9Z,12Z)/18:2(9Z,12Z)/22:6(4Z,7Z,10Z,13Z,16Z,19Z)/18:1(9Z)) (SMP0079644); Cardiolipin Biosynthesis CL(18:2(9Z,12Z)/18:2(9Z,12Z)/22:6(4Z,7Z,10Z,13Z,16Z,19Z)/18:2(9Z,12Z)) (SMP0079645); Cardiolipin Biosynthesis CL(18:2(9Z,12Z)/18:2(9Z,12Z)/22:6(4Z,7Z,10Z,13Z,16Z,19Z)/20:4(5Z,8Z,11Z,14Z)) (SMP0079646); Cardiolipin Biosynthesis CL(18:2(9Z,12Z)/18:2(9Z,12Z)/22:6(4Z,7Z,10Z,13Z,16Z,19Z)/22:5(4Z,7Z,10Z,13Z,16Z)) (SMP0079647); Cardiolipin Biosynthesis CL(18:2(9Z,12Z)/18:2(9Z,12Z)/22:6(4Z,7Z,10Z,13Z,16Z,19Z)/22:5(7Z,10Z,13Z,16Z,19Z)) (SMP0079648); Cardiolipin Biosynthesis CL(18:2(9Z,12Z)/18:2(9Z,12Z)/22:6(4Z,7Z,10Z,13Z,16Z,19Z)/22:6(4Z,7Z,10Z,13Z,16Z,19Z)) (SMP0079649); Cardiolipin Biosynthesis CL(18:2(9Z,12Z)/20:4(5Z,8Z,11Z,14Z)/18:2(9Z,12Z)/20:4(5Z,8Z,11Z,14Z)) (SMP0079650); Cardiolipin Biosynthesis CL(18:2(9Z,12Z)/20:4(5Z,8Z,11Z,14Z)/18:2(9Z,12Z)/22:5(4Z,7Z,10Z,13Z,16Z)) (SMP0079651); Cardiolipin Biosynthesis CL(18:2(9Z,12Z)/20:4(5Z,8Z,11Z,14Z)/18:2(9Z,12Z)/22:5(7Z,10Z,13Z,16Z,19Z)) (SMP0079652); Cardiolipin Biosynthesis CL(18:2(9Z,12Z)/20:4(5Z,8Z,11Z,14Z)/18:2(9Z,12Z)/22:6(4Z,7Z,10Z,13Z,16Z,19Z)) (SMP0079653); Cardiolipin Biosynthesis CL(18:2(9Z,12Z)/20:4(5Z,8Z,11Z,14Z)/20:4(5Z,8Z,11Z,14Z)/16:0) (SMP0079654); Cardiolipin Biosynthesis CL(18:2(9Z,12Z)/20:4(5Z,8Z,11Z,14Z)/20:4(5Z,8Z,11Z,14Z)/16:1(9Z)) (SMP0079655); Cardiolipin Biosynthesis CL(18:2(9Z,12Z)/20:4(5Z,8Z,11Z,14Z)/20:4(5Z,8Z,11Z,14Z)/18:0) (SMP0079656); Cardiolipin Biosynthesis CL(18:2(9Z,12Z)/20:4(5Z,8Z,11Z,14Z)/20:4(5Z,8Z,11Z,14Z)/18:1(11Z)) (SMP0079657); Cardiolipin Biosynthesis CL(18:2(9Z,12Z)/20:4(5Z,8Z,11Z,14Z)/20:4(5Z,8Z,11Z,14Z)/18:1(9Z)) (SMP0079658); Cardiolipin Biosynthesis CL(18:2(9Z,12Z)/20:4(5Z,8Z,11Z,14Z)/20:4(5Z,8Z,11Z,14Z)/18:2(9Z,12Z)) (SMP0079659); Cardiolipin Biosynthesis CL(18:2(9Z,12Z)/20:4(5Z,8Z,11Z,14Z)/20:4(5Z,8Z,11Z,14Z)/20:4(5Z,8Z,11Z,14Z)) (SMP0079660); Cardiolipin Biosynthesis CL(18:2(9Z,12Z)/20:4(5Z,8Z,11Z,14Z)/20:4(5Z,8Z,11Z,14Z)/22:5(4Z,7Z,10Z,13Z,16Z)) (SMP0079661); Cardiolipin Biosynthesis CL(18:2(9Z,12Z)/20:4(5Z,8Z,11Z,14Z)/20:4(5Z,8Z,11Z,14Z)/22:5(7Z,10Z,13Z,16Z,19Z)) (SMP0079662); Cardiolipin Biosynthesis CL(18:2(9Z,12Z)/20:4(5Z,8Z,11Z,14Z)/20:4(5Z,8Z,11Z,14Z)/22:6(4Z,7Z,10Z,13Z,16Z,19Z)) (SMP0079663); Cardiolipin Biosynthesis CL(18:2(9Z,12Z)/20:4(5Z,8Z,11Z,14Z)/22:5(4Z,7Z,10Z,13Z,16Z)/18:2(9Z,12Z)) (SMP0079664); Cardiolipin Biosynthesis CL(18:2(9Z,12Z)/20:4(5Z,8Z,11Z,14Z)/22:5(4Z,7Z,10Z,13Z,16Z)/20:4(5Z,8Z,11Z,14Z)) (SMP0079665); Cardiolipin Biosynthesis CL(18:2(9Z,12Z)/20:4(5Z,8Z,11Z,14Z)/22:5(4Z,7Z,10Z,13Z,16Z)/22:5(4Z,7Z,10Z,13Z,16Z)) (SMP0079666); Cardiolipin Biosynthesis CL(18:2(9Z,12Z)/20:4(5Z,8Z,11Z,14Z)/22:5(4Z,7Z,10Z,13Z,16Z)/22:5(7Z,10Z,13Z,16Z,19Z)) (SMP0079667); Cardiolipin Biosynthesis CL(18:2(9Z,12Z)/20:4(5Z,8Z,11Z,14Z)/22:5(7Z,10Z,13Z,16Z,19Z)/18:2(9Z,12Z)) (SMP0079668); Cardiolipin Biosynthesis CL(18:2(9Z,12Z)/20:4(5Z,8Z,11Z,14Z)/22:5(7Z,10Z,13Z,16Z,19Z)/20:4(5Z,8Z,11Z,14Z)) (SMP0079669); Cardiolipin Biosynthesis CL(18:2(9Z,12Z)/20:4(5Z,8Z,11Z,14Z)/22:5(7Z,10Z,13Z,16Z,19Z)/22:5(4Z,7Z,10Z,13Z,16Z)) (SMP0079670); Cardiolipin Biosynthesis CL(18:2(9Z,12Z)/20:4(5Z,8Z,11Z,14Z)/22:5(7Z,10Z,13Z,16Z,19Z)/22:5(7Z,10Z,13Z,16Z,19Z)) (SMP0079671)

Protein: Dihydroxyacetone phosphate acyltransferase (gene GNPAT, UniProt A4IF87, BMDBP00212) (part 11 of 47)